5'-deoxyadenosine deaminase
EC 3.5.4.41
Class: Hydrolases > Acting on carbon-nitrogen bonds, other than peptide bonds > In cyclic amidines
Systematic name: 5'-deoxyadenosine aminohydrolase
Also called: MJ1541 (gene name); DadD

## Reaction
  5'-deoxyadenosine + H2O = 5'-deoxyinosine + NH3

## Reactions in KEGG
  5'-Deoxyadenosine + H2O <=> 5'-Deoxyinosine + Ammonia (R11094)

## Substrates
  5'-deoxyadenosine; H2O

## Products
  5'-deoxyinosine; NH3

## Comment
  The enzyme from the archaeon Methanocaldococcus jannaschii is involved in the recycling of 5'-deoxyadenosine.

## History
  EC 3.5.4.41 created 2014

## References
  Miller D et al. Identification of a 5'-deoxyadenosine deaminase in Methanocaldococcus jannaschii and its possible role in recycling the radical S-adenosylmethionine enzyme reaction product 5'-deoxyadenosine. J Bacteriol 196:1064-72 (2014) PMID:24375099
